anthranilate degradation I (aerobic) (MetaCyc pathway; reactions matched in BKMS-react)

1. anthranilate + NADPH + H+ + O2 = catechol + CO2 + NADP+ + NH3
   enzyme: anthranilate 1,2-dioxygenase (deaminating, decarboxylating) (EC 1.14.12.1)
   note: NADH (see R00823); natural substrates
   ids: KEGG R00825; MetaCyc 1.14.12.1-RXN; BRENDA BR40446
2. anthranilate + NADH + H+ + O2 = catechol + CO2 + NAD+ + NH3
   enzyme: anthranilate 1,2-dioxygenase (deaminating, decarboxylating) (EC 1.14.12.1)
   note: NADPH (see R00825); natural substrates
   ids: KEGG R00823; MetaCyc 1.14.12.1-RXN_WOP; BRENDA BR40446_WOP
Gene names in square brackets are Swiss-Prot proteins with that EC number.